Casein kinase 1A agonist pyrvinium attenuates Wnt-mediated CK1A degradation via interaction with the E3 ubiquitin ligase component Cereblon
The Casein kinase 1α agonist pyrvinium attenuates Wnt-mediated CK1α degradation via interaction with the E3 ubiquitin ligase component Cereblon. Chen Shen, et al. J Biol Chem. 2022 Aug;298(8):102227. PMC9352546, F5

A model depicting pyrvinium’s dual mechanism of CK1α activation. In response to Wnt pathway activation, CRBN binds to CK1α in the IMiD binding pocket and induces CK1α degradation. However, upon binding by pyrvinium, CK1α undergoes allosteric regulation, which inhibits its Wnt-dependent association with CRBN and consequently blocks its degradation. This modulation also leads to the stimulation of CK1α kinase activity, albeit independently of CK1α stabilization. CRBN, Cereblon; IMiD, immunomodulatory drug.
